Organisms with evidence: Chlamydomonas reinhardtii, Cyanidioschyzon merolae, Ostreococcus sp. lucimarinus, Synechocystis sp. PCC 6803, Thalassiosira pseudonana
Source: PlantCyc 17.0

Reaction steps:
1. chlorophyllide a2 + 2 reduced ferredoxin [iron-sulfur] cluster + 2 H+ => chlorophyllide a + 2 oxidized ferredoxin [iron-sulfur] cluster (EC 1.3.7.13)
   no enzyme is linked to this step in the database
2. chlorophyllide a + phytyl pyrophosphate + H+ <=> chlorophyll a + pyrophosphate (EC 2.5.1.62)
   enzyme: chlorophyll synthase [Oryza sativa], encoded by LOC_Os05g28200.1 (LOC_OS05G28200); evidence: PMID 17535821. Note: Chlorophyll (Chl) synthase catalyzes esterification of chlorophyllide to complete the last step of Chl biosynthesis. A rice (Oryza Sativa) Chl-deficient mutant, yellow-green leaf1 (ygl1), have been isolated, showing yellow-green leaves in young plants with decreased Chl synthesis, increased level of tetrapyrrole intermediates, and delayed chloroplast development. Genetic analysis demonstrated that the phenotype of ygl1 was caused by a recessive mutation in a nuclear gene. The ygl1 locus was mapped to chromosome 5 and isolated by map-based cloning. Sequence analysis revealed that it encodes the Chl synthase and its identity was verified by transgenic complementation. A missense mutation was found in a highly conserved residue of YGL1 in the ygl1 mutant, resulting in reduction of the enzymatic activity. YGL1 is constitutively expressed in all tissues, and its expression is not significantly affected in the ygl1 mutant. Interestingly, the mRNA expression of the cab1R gene encoding the Chl a/b-binding protein was severely suppressed in the ygl1 mutant. Moreover, the expression of some nuclear genes associated with Chl biosynthesis or chloroplast development was also affected in ygl1 seedlings. These results indicate that the expression of nuclear genes encoding various chloroplast proteins might be feedback regulated by the level of Chl or Chl precursors.
   enzyme: chlorophyll synthetase [Avena sativa], encoded by Chl G; evidence: PMID 11501754, 7408876. Note: The Avena sativa gene ChlG was isolated from four days-old etiolated seedlings, and shown to encode for an enzyme with chlorophyll synthetase activity when heterologously expressed in E. coli. The enzyme catalyzes the esterification of chlorophyllides a (chlorophyllide b not tested)with either geranylgeranyl pyrophosphate (GGPP) or phytyl pyrophosphate (PhyPP). Avena etioplast membrane preparations were shown to accept not only the diphosphates GGPP and PhyPP but also the monophosphates GGMP and PhyMP, and the non-phosphorylated alcohols geranylgeraniol and phytol (in the presence of ATP). Comparatively, the recombinant enzyme did not accept the free alcohols even with large excess of ATP in the assay. Mg2+ was shown to be required for enzyme activity and is tightly bound to the enzyme.
   enzyme: chlorophyll synthetase [Arabidopsis thaliana], encoded by G4 (AT3G51820); evidence: PMID 8552034. Note: The Arabidopsis gene G4 was isolated from etiolated seedlings, and shown to encode for an enzyme with chlorophyll synthetase activity when heterologously expressed in E. coli. The enzyme catalyzes the esterification of both chlorophyllides a and b with identical efficiency. However their esterification was shown to occur faster in the presence of geranylgeranyl pyrophosphate (GGPP) than phytyl pyrophosphate (PhyPP). The following values were assessed for the initial esterification: 8.5 pmol.min^-1.mg^-1 protein for ChlaGG and ChlbGG, and only 3.0 and 4.0 pmol.min^-1.mg^-1 protein for ChlaPhy and ChlbPhy, respectively. The esterification continued with both GGPP and PhyPP until about 90% of the substrates were esterified (20-40 min for GGPP and 40-60 min for PhyPP). The reactions stopped after about 60 min, at which time no significant difference in the yield of products esterified with PP and Phy was detectable.

Genes (3): LOC_Os05g28200.1, Chl G, G4

This is the pathway chlorophyll a biosynthesis III

Identifier: PWY-7764
Pathway class: Chlorophyll a Biosynthesis
Linked pathways: chlorophyllide a2 -> 3,8-divinyl-chlorophyllide a biosynthesis I (aerobic, light-dependent); chlorophyll a -> chlorophyll cycle; phytyl pyrophosphate -> phytyl pyrophosphate biosynthesis
Expected taxonomic range: Chlorophyta; Stramenopiles; Rhodophyta; Cyanobacteriota; Euglenozoa
References: PMID 12530542, 11501754, 18715956

Summary:
General Background Chlorophyll is a green photosynthetic pigment found in photosynthetic plants, algae, and bacteria. Its name is derived from ancient Greek: chloros = green and phyllon = leaf. Chlorophyll functions as the main light harvesting pigment in photosynthesis, capturing photons and transfering them to the reaction centers. Chlorophyll absorbs mostly in the blue and, to a lesser extent, red portions of the electromagnetic spectrum, hence its intense green color. There are several variants of chlorophyll (chlorophyll a, chlorophyll a', chlorophyll b, chlorophyll b', chlorophyll c1, chlorophyll c2, chlorophyll d, chlorophyll d', chlorophyll f and chlorophyll f'). Chlorophyll a is found in all green plants, cyanobacteria, euglenozoa, and all photosynthetic algae. In these organisms, the pigment is found mostly in its monovinyl form (a vinyl group at C-3 and an ethyl group at C-8). However, its biosynthetic pathway involves largely divinyl intermediates (vinyl groups at both C-3 and C-8). Two different enzymes are known to catalyze the reduction of the C-8 vinyl group. This pathway describes EC 1.3.7.13, 3,8-divinyl protochlorophyllide a 8-vinyl-reductase (ferredoxin), which is found in most of the cyanobacteria, in eukaryotic algae such as the red alga Cyanidioschyzon merolae strain 10D, the diatom Thalassiosira pseudonana CCMP1335 and the green algae Ostreococcus lucimarinus and Chlamydomonas reinhardtii, the purple bacteria Rhodopseudomonas palustris CGA009 and Rhodospirillum rubrum, and in the green sulfur bacterium Chlorobium phaeobacteroides DSM 266 [PMID 18715956]. The last step in the biosynthesis of chlorophyll is the esterification of a side chain. The enzyme responsible for the esterification reaction (EC 2.5.1.62, chlorophyll synthase) prefers phytyl diphosphate, but can also use geranylgeranyl diphosphate, in which case the geranylgeranyl side-chain is subsequently reduced to a phytyl chain by EC 1.3.1.83, geranylgeranyl diphosphate reductase.
